Glycerol degradation via glycerol kinase pathway in Methylorubrum extorquens (strain PA1) (Methylobacterium extorquens)

Class: Polyol metabolism

Sub-pathway: sn-glycerol 3-phosphate from glycerol
Step 1 of 1: Glycerol kinase, gene glpK (Mext_4066), UniProt A9W8T7, EC 2.7.1.30
  glycerol + ATP = sn-glycerol 3-phosphate + ADP + H(+) [RHEA:21644]
  Regulation: Inhibited by fructose 1,6-bisphosphate (FBP).
  Function: Key enzyme in the regulation of glycerol uptake and metabolism. Catalyzes the phosphorylation of glycerol to yield sn-glycerol 3-phosphate.
  Evidence for the pathway: by sequence model
